A KEGG ortholog group

## Functional classification
- KEGG Orthology (KO) > Not Included in Pathway or Brite > Unclassified: metabolism > Enzymes with EC numbers
- Enzymes > 3. Hydrolases > 3.2  Glycosylases > 3.2.1  Glycosidases, i.e. enzymes that hydrolyse O- and S-glycosyl compounds > 3.2.1.135  this ortholog

The ortholog described above: neopullulanase
KEGG ortholog K21575
Symbol: susA
EC: 3.2.1.135

## Cross-references
- COG: COG0366
- GO: 0031216
- CAZy: GH13

## References
- D'Elia JN and Salyers AA. Contribution of a neopullulanase, a pullulanase, and an alpha-glucosidase to growth of Bacteroides thetaiotaomicron on starch. J Bacteriol 178:7173-9 (1996) PMID:8955399
